ZNF514: innate immunity interactions
Curated in InnateDB. Organism: Homo sapiens.

Phosphorylation of ZNF514 by SRPK1 (phosphorylation reaction; SRPK1 as enzyme, ZNF514 as enzyme target). protein kinase assay, PMID 23602568